Histidine metabolism in Escherichia coli BW2952
Subsystem of iBWG_1329, a genome-scale metabolic model of Escherichia coli BW2952. It holds 1 reaction.

1. Urocanase, EC 4.2.1.49
   H2O + Urocanate -> 4-Imidazolone-5-propanoate  (cytosol) Closed in the default model.